Pathway: 2-deoxy-D-ribose 1-phosphate degradation
Organism: Bacillus velezensis (strain DSM 23117 / BGSC 10A6 / LMG 26770 / FZB42) (Bacillus amyloliquefaciens subsp. plantarum)

Class: Carbohydrate degradation

Sub-pathway: D-glyceraldehyde 3-phosphate and acetaldehyde from 2-deoxy-alpha-D-ribose 1-phosphate
Step 2 of 2: Deoxyribose-phosphate aldolase, gene deoC (RBAM_036480), UniProt A7ZAF1, EC 4.1.2.4
  2-deoxy-D-ribose 5-phosphate = D-glyceraldehyde 3-phosphate + acetaldehyde [RHEA:12821]
  Location: Cytoplasm
  Function: Catalyzes a reversible aldol reaction between acetaldehyde and D-glyceraldehyde 3-phosphate to generate 2-deoxy-D-ribose 5-phosphate.
  Evidence for the pathway: by sequence model
